MNXR116131: phosphatidylinositol-3-phosphatase

Reaction: a 1-phosphatidyl-1D-myo-inositol 3-phosphate + H2O = phosphatidylinositol 40:3(1-) + phosphate
Mass and charge balanced.
Compounds:
- a 1-phosphatidyl-1D-myo-inositol 3-phosphate (MNXM726040; metacycM:CPD-177), C11H15O16P2*2, charge -3, SMILES [*]C(=O)OC[C@H](COP(=O)([O-])O[C@@H]1[C@H](O)[C@H](OP(=O)([O-])[O-])[C@@H](O)[C@H](O)[C@H]1O)OC([*])=O
- H2O (WATER; mnx:WATER), H2O, charge 0, SMILES [H]O[H]
- phosphatidylinositol 40:3(1-) (MNXM730327; chebi:132692), C11H16O13P*2, charge -1, SMILES [*]C(=O)OC[C@H](COP(=O)([O-])O[C@@H]1[C@H](O)[C@H](O)[C@@H](O)[C@H](O)[C@H]1O)OC([*])=O
- phosphate (MNXM9; chebi:43474), HO4P, charge -2, SMILES [H]OP(=O)([O-])[O-]
EC numbers: 3.1.3.64 (phosphatidylinositol-3-phosphatase)

The same reaction in each source database:
- MetaCyc PHOSPHATIDYLINOSITOL-3-PHOSPHATASE-RXN: a 1-phosphatidyl-1D-myo-inositol 3-phosphate + H2O => a 1-phosphatidyl-1D-myo-inositol + phosphate
